Cefalotin (cpd04882) in ModelSEED biochemistry

formula C16H15N2O6S2, charge -1, mass 395.0; SMILES CC(=O)OCC1=C(C(=O)[O-])N2C(=O)[C@@H](NC(=O)Cc3cccs3)[C@H]2SC1; InChIKey XIURVHNZVLADCM-IUODEOHRSA-M

Synonyms: Averon-1; Cefalothin; Cemastin; Cephalothin; Cephalothinum; Cephalotin; Coaxin; Keflin

KEGG C07761; MetaCyc CPD-9229

Formed in:
- H2O [inside] + ATP [inside] + Cefalotin [inside] => ADP [inside] + Phosphate [inside] + H+ [inside] + Cefalotin [outside] (rxn18861, EC 3.6.3.44)